SMARCC2 (SWI/SNF related BAF chromatin remodeling complex subunit C2)
Homo sapiens, CollecTRI

Content: signed transcription factor to target gene interactions collected from curated and text-mined resources

Targets with no sign in the literature, counted as activated by default (1):
- KLF1 (KLF transcription factor 1): GEREDB; PMID 9778250
